PMT2 (SGD:S000000021)
GO-CAM causal activity model. Organism: Saccharomyces cerevisiae S288C.

Annotated activities:
- PMT2 has dolichyl-phosphate-mannose-protein mannosyltransferase activity [genetic interaction: PMID 8543034]
- PMT2 acts in obsolete protein exit from endoplasmic reticulum [genetic interaction: PMID 21147851]
- PMT2 acts in regulation of endoplasmic reticulum unfolded protein response [mutant phenotype: PMID 23704572]
- PMT2 acts in ERAD pathway [genetic interaction: PMID 21147851]
- PMT2 acts in protein O-linked glycosylation via mannose [mutant phenotype: PMID 18182384]
- PMT2 acts in protein O-linked glycosylation [mutant phenotype: PMID 9184828]
Other statements:
- PMT2 (located in endoplasmic reticulum) [high throughput direct assay: PMID 26928762]
- PMT2 (part of dolichyl-phosphate-mannose-protein mannosyltransferase Pmt1p-Pmt2p dimer complex) [direct assay: PMID 12551906]
- PMT2 (part of dolichyl-phosphate-mannose-protein mannosyltransferase Pmt5p-Pmt2p dimer complex) [direct assay: PMID 12551906]